MSH5 (Homo sapiens): relations recorded in Comparative Toxicogenomics Database
This database curates links between chemicals and genes. Its gene-to-gene pairs are inferred by rule, often only because both genes are linked to the same chemical, so the cited papers may not show a direct effect.

MSH5 has its expression controlled by PPARA [PMID 19710929].
MSH5 is affected by 2,3,7,8-tetrachlorodibenzodioxine [PMID 29704546, 33387578]; 8'-apo-beta,psi-caroten-8'-al [PMID 17034753]; Arsenic [PMID 25304211]; CGP 52608 [PMID 28238834]; CH-223191 [PMID 29704546]; Selenium [PMID 19244175]; Vitamin E [PMID 19244175]; acrylamide [PMID 32763439]; benzo[a]pyrene [PMID 25690898, 27901495]; beta-carotene [PMID 17034753]; calcitriol [PMID 21592394]; copper(II) sulfate [PMID 19549813]; gold molecular entity [PMID 34973136]; pirinixic acid [PMID 19710929]; quercetin [PMID 21632981]; rotenone [PMID 29955902]; sodium arsenite [PMID 12377979, 20371982, 29361514, 37682722]; sunitinib [PMID 31533062]; testosterone [PMID 21592394]; urethane [PMID 28818685]; valproic acid [PMID 17963808, 25979313].
MSH5 is in a complex with RORA.